Reaction: (6R)-10-formyltetrahydrofolate (MNXM1102376) + 4 L-glutamate (MNXM741173) = 10-formyltetrahydrofolate-[Glu](5) (MNXM3428) + 4 H2O (WATER)
Mass and charge balanced.
Compounds:
- (6R)-10-formyltetrahydrofolate (MNXM1102376; chebi:195366), C20H21N7O7, charge -2, SMILES NC1=NC2=C(N[C@@H](CN(C=O)C3=CC=C(C(=O)N[C@@H](CCC(=O)[O-])C(=O)[O-])C=C3)CN2)C(=O)N1
- L-glutamate (MNXM741173; chebi:29985), C5H8NO4, charge -1, SMILES [NH3+][C@@H](CCC(=O)[O-])C(=O)[O-]
- 10-formyltetrahydrofolate-[Glu](5) (MNXM3428; biggM:10fthf5glu), C40H45N11O19, charge -6, SMILES [H]/N=C1\N=C(O)C2=C(NCC(CN(C=O)C3=CC=C(C(=O)NC(CCC(=O)NC(CCC(=O)[O-])C(=O)NC(CCC(=O)[O-])C(=O)NC(CCC(=O)[O-])C(=O)NC(CCC(=O)[O-])C(=O)[O-])C(=O)[O-])C=C3)N2)N1
- H2O (WATER; mnx:WATER), H2O, charge 0, SMILES [H]O[H]

The same reaction in each source database:
- BiGG: 4 L-Glutamate + 10-Formyltetrahydrofolate = 4 H2O H2O + 10-formyltetrahydrofolate-[Glu](5)
- BiGG: 10-Formyltetrahydrofolate + 4 L-Glutamate = 10-formyltetrahydrofolate-[Glu](5) + 4 H2O H2O
- VMH: 4 Water + 10-formyltetrahydrofolate-[Glu](5) => 4 L-glutamate + 10-Formyltetrahydrofolate
- VMH: 10-formyltetrahydrofolate-[Glu](5) + 4 Water => 10-Formyltetrahydrofolate + 4 L-glutamate

Names: Gamma-glutamyl hydrolase (10FTHF5GLU), extracellular; Gamma-glutamyl hydrolase (10FTHF5GLU), lysosomal

Source identifiers: BiGG GGH_10FTHF5GLUe, BiGG GGH_10FTHF5GLUl, VMH GGH_10FTHF5GLUe, VMH GGH_10FTHF5GLUl
MetaNetX MNXR100117
